Compound: Myclobutanil
KEGG compound C18477

## Properties
- Formula: C15H17ClN4
- Exact mass: 288.1142
- Mol weight: 288.77

## Classification
- Pesticides > Pesticides > Fungicides > Conazole fungicides

## Cross-references
- CAS: 88671-89-0
- PubChem: 124489151
